APLNR
Organism: Homo sapiens
Identifier: P35414
Protein name: Apelin receptor

Regulation collected from pathway and interaction resources:
- APLN (Apelin) activates APLNR [CellChatDB, CellPhoneDB, CellTalkDB, EMBRACE, Fantom5, Guide2Pharma, HINT, HPMR, HPRD, ICELLNET, KEGG, Ramilowski2015, SPIKE, STRING, Wang, connectomeDB2020, iTALK, scConnect; PMID 10617103, 10777510, 11336787, 12603839, 12939143, 15341513, 9792798, 38428423, 10802050, 16189514]
- APELA (Apelin receptor early endogenous ligand) activates APLNR [CellChatDB, CellPhoneDB, CellTalkDB, Cellinker, Guide2Pharma, HINT, ICELLNET, KEGG, connectomeDB2020, scConnect; PMID 25995451, 28663440, 29079036, 29357134, 35817871, 24316148, 28137936, 25639753, 26611206]
- GFAP (Glial fibrillary acidic protein) acts on APLNR [Cellinker; PMID 12603839]
- AR (Androgen receptor) regulates transcription of APLNR [HTRIdb; PMID 20610535]
- SP1 (Transcription factor Sp1) induces transcription of APLNR [TRRUST, DoRothEA confidence D; PMID 17309882]
- hsa-miR-424-5p targets the mRNA of APLNR [miRTarBase; PMID 32774725]
- hsa-miR-483-3p targets the mRNA of APLNR [miRTarBase; PMID 33436040]
- Binding partners, no direction known: AGTR1 [HINT, IntAct; PMID 21412239, 22935142]; OPRK1 [HINT, IntAct; PMID 22200678, 31668922]

Intercellular roles and location: adhesion, cell adhesion, cell surface, extracellular, intracellular, plasma membrane, plasma membrane transmembrane, receptor, transmembrane